Glycerophospholipid metabolism in an organism that the file does not name
Subsystem of OptFlux repository model iVW583, a genome-scale metabolic model of an organism that the file does not name. It holds 13 reactions and 12 genes.

reaction | equation | compartment | EC | gene rule | PMID
glycerol-3-phosphate dehydrogenase [NAD] | GL3P + NAD <=> NADH + T3P2 | cytoplasm | 1.1.1.94 | Contig1593.orf2 | -
glycerol-3-phosphate dehydrogenase [NAD] | GL3P + NAD <=> NADH + T3P2 | cytoplasm | 1.1.1.94 | Contig1593.orf2 | -
glycerol-3-phosphate dehydrogenase | GL3P + MK => MKH2 + T3P2 | cytoplasm | 1.1.99.5 | Contig1527.orf3 | -
glycerol-3-phosphate dehydrogenase | GL3P + MK => MKH2 + T3P2 | cytoplasm | 1.1.99.5 | Contig1749.orf7 | -
glycerol-3-phosphate dehydrogenase | GL3P + MK => MKH2 + T3P2 | cytoplasm | 1.1.99.5 | Contig2100.orf4 | -
glycerol-3-phosphate cytidylyltransferase | CTP + GL3P => CDPGL + PPI | cytoplasm | 2.7.7.39 | G_0004 | -
phosphatidate cytidylyltransferase | CTP + PA <=> CDPDG + PPI | cytoplasm | 2.7.7.41 | Contig1853.orf2 | -
cardiolipin synthase | CDPDG + PG => CL + CMP | cytoplasm | 2.7.8.- | G_0005 | -
CDP-diacylglycerol-inositol 3-phosphatidyltransferase | CDPDG + MI => CMP + PHI | cytoplasm | 2.7.8.11 | G_0006 | -
CDP-diacylglycerol-glycerol-3-phosphate 3-phosphatidyltransferase | CDPDG + GL3P <=> CMP + PGP | cytoplasm | 2.7.8.5 | Contig1482.orf4 | -
phosphatidylglycerophosphatase | PGP => PG + PI | cytoplasm | 3.1.3.27 | G_0007 | -
CDP-diacylglycerol-serine O-phosphatidyltransferase | CDPDG + SER <=> CMP + PS | cytoplasm | 2.7.8.8 | Contig2069.orf13 | -
phosphatidylserine decarboxylase | PS => CO2 + PE | cytoplasm | 4.1.1.65 | Contig2069.orf12 | -

Genes: Contig1593.orf2, Contig1527.orf3, Contig1749.orf7, Contig2100.orf4, G_0004, Contig1853.orf2, G_0005, G_0006, Contig1482.orf4, Contig2069.orf13, G_0007, Contig2069.orf12